NTSR2: pathway-derived functional interactions
Reactome functional interaction network. Organism: Homo sapiens.

NTSR2 is acted on by [catalysis, shared input] CYSLTR1, CYSLTR2.
NTSR2 is functionally linked, without direction, to [same complex, shared input] GNA11, GNA14, GNA15, GNAQ, GNB1, GNG2, NTS.